Organism: Homo sapiens

Regulation collected from pathway and interaction resources:
- TRIM28 (Transcription intermediary factor 1-beta) regulates transcription of [this gene product] [PAZAR; PMID 17542650]
- hsa-miR-21 targets the mRNA of [this gene product] [miRTarBase; PMID 19906824]

Intercellular roles and location: ecm, extracellular, intracellular, ligand regulator, secreted

Target: FMOD
Identifier: Q06828
Protein name: Fibromodulin